Reaction: NADH + 20alpha-hydroxy-5beta-pregnan-3-one = 5beta-Pregnanediol + NAD(+)
Not balanced or not checked.
Compounds:
- NADH (MNXM10; chebi:57945), C21H27N7O14P2, charge -2, SMILES NC(=O)C1=CN([C@@H]2O[C@H](COP(=O)([O-])OP(=O)([O-])OC[C@H]3O[C@@H](N4C=NC5=C4N=CN=C5N)[C@H](O)[C@@H]3O)[C@@H](O)[C@H]2O)C=CC1
- 20alpha-hydroxy-5beta-pregnan-3-one (MNXM728915; chebi:78666), C21H34O2, charge 0, SMILES C[C@H](O)[C@H]1CC[C@H]2[C@@H]3CC[C@@H]4CC(=O)CC[C@]4(C)[C@H]3CC[C@]12C
- 5beta-Pregnanediol (MNXM1100193; sabiorkM:31105)
- NAD(+) (MNXM8; chebi:57540), C21H26N7O14P2, charge -1, SMILES NC(=O)C1=CC=C[N+]([C@@H]2O[C@H](COP(=O)([O-])OP(=O)([O-])OC[C@H]3O[C@@H](N4C=NC5=C4N=CN=C5N)[C@H](O)[C@@H]3O)[C@@H](O)[C@H]2O)=C1

The same reaction in each source database:
- SABIO-RK: NADH + H+ + 20alpha-Hydroxy-5beta-pregnan-3-one = NAD+ + 5beta-Pregnanediol

Names: 3alpha-hydroxysteroid 3-dehydrogenase (Si-specific)
EC numbers: 1.1.1.50 (3alpha-hydroxysteroid 3-dehydrogenase (Si-specific))
Source identifiers: SABIO-RK 15077
MetaNetX MNXR172856
